Organism: Nitrobacter hamburgensis (strain DSM 10229 / NCIMB 13809 / X14)

Sub-pathway: heme O from protoheme
Step 1 of 1: Protoheme IX farnesyltransferase, gene ctaB1 (Nham_0257), UniProt Q1QHV7, EC 2.5.1.141
  heme b + (2E,6E)-farnesyl diphosphate + H2O = Fe(II)-heme o + diphosphate [RHEA:28070]
  Location: Cell inner membrane; Multi-pass membrane protein
  Function: Converts heme B (protoheme IX) to heme O by substitution of the vinyl group on carbon 2 of heme B porphyrin ring with a hydroxyethyl farnesyl side group.
  Evidence for the pathway: by sequence model

Pathway: heme O biosynthesis (porphyrin-containing compound metabolism) in Nitrobacter hamburgensis (strain DSM 10229 / NCIMB 13809 / X14).
